EC 2.7.3.2: creatine kinase (BRENDA) (part 7 of 9)
Reaction: ATP + Creatine = ADP + phosphocreatine

Protein in Gallus gallus: studied in [Wyss 1992, Schnyder 1991, Schnyder 1990, Wyss 1990, Schlegel 1988, Schnyder 1988, Brooks 1987, Blum 1983, Hossle 1988, Ventura-Clapier 1998, Eder 1999, Hoffman 2006, Shin 2007, Berri 2007]; CKMT2 (P11009) (4 isozymes encoded by 4 different genes: 2 cytosolic isozymes, a muscle-type MM-CK and a brain-type BB-CK or a heterodimer MB-CK, and 2 mitochondrial isozymes, a ubiquitous MiU-CK and a sarcomeric MiS-CK) [McLeish 2005]
Reaction and mechanism in Gallus gallus: ATP + creatine = ADP + phosphocreatine (mitochondrial enzymes, mechanism, overview) [Wyss 1992]; ATP + creatine = ADP + phosphocreatine (catalytic cysteine, active site residues are Glu226, Glu227, and Asp228, the enzyme follows a random or an ordered bimolecular mechanism dependent on pH, direct phosphoryl transfer, no phosphorylated intermediate, overview) [McLeish 2005]
Natural substrates and products in Gallus gallus: ATP + creatine <=> ADP + phosphocreatine (physiological roles: 1. buffering of ADP/ATP ratio, 2. transport of high-energy phosphates from sites of ATP production to sites of ATP consumption) [Wyss 1992]; ATP + creatine <=> ADP + phosphocreatine (mitochondrial model of CK in energy transport) [Schnyder 1988]; ATP + creatine -> ADP + phosphocreatine (overview on physiological roles) [Ventura-Clapier 1998]; ATP + creatine <=> ADP + phosphocreatine (key enzyme in energy homeostasis) [McLeish 2005]; probable enzyme evolution, overview [McLeish 2005]
Substrates and products in Gallus gallus: ATP + creatine <=> ADP + creatine phosphate [Wyss 1992, Brooks 1987]; ATP + creatine -> ADP + creatine phosphate [Schnyder 1991, Schnyder 1990, Wyss 1990, Schlegel 1988, Schnyder 1988, Hossle 1988]; ATP + creatine <=> ADP + creatine phosphate (ATP required as MgATP2-) [Blum 1983]; ATP + creatine <=> ADP + phosphocreatine [McLeish 2005]; substrate binding structure, reaction equilibrium is highly influenced by pH and Mg2+ concentration, substrate specificity of isozymes [McLeish 2005]; ADP + phosphocreatine -> ATP + creatine [Hoffman 2006]
Cofactors in Gallus gallus: ADP [McLeish 2005]; ATP [McLeish 2005]
Metals and ions in Gallus gallus: Mg2+ (required as MgATP) [Blum 1983]; Mg2+ [McLeish 2005]
Inhibitors (-) in Gallus gallus: formate (mimics the phosphoryl group in the transition state) [McLeish 2005]; iodoacetamide (substrates can protect against alkylation) [McLeish 2005]; nitrate (mimics the phosphoryl group in the transition state) [McLeish 2005]; nitrite (mimics the phosphoryl group in the transition state) [McLeish 2005]
KM in Gallus gallus: overview [Wyss 1992]; 0.4 mM for creatine phosphate (pH 7.0, 25°C) [Wyss 1990]; kinetics, the enzyme shows negative cooperativity and nonidentical active sites [McLeish 2005]
Specific activity in Gallus gallus: 250 µmol/min/mg (30°C, pH 7.0) [Brooks 1987]; 43.7 µmol/min/mg (mutant W264C) [Hoffman 2006]; 62.3 µmol/min/mg (mutant W264Y) [Hoffman 2006]; 70.2 µmol/min/mg (wild-type) [Hoffman 2006]
Localisation in Gallus gallus: cytoplasm [Wyss 1992, Schlegel 1988]; mitochondrion (accumulated in contact sites between inner and outer mitochondrial membrane) [Wyss 1992, Schlegel 1988]; soluble [Wyss 1992]; mitochondrion [Schnyder 1991, Schnyder 1990, Wyss 1990, Schnyder 1988, Brooks 1987, Blum 1983, Hossle 1988, McLeish 2005, Hoffman 2006]; overview [Ventura-Clapier 1998]; cytosol [McLeish 2005, Shin 2007]
Source tissue in Gallus gallus: aorta [Wyss 1992]; brain [Wyss 1992, Wyss 1990, McLeish 2005]; heart [Wyss 1992, Schnyder 1991, Schnyder 1990, Schlegel 1988, Schnyder 1988, Brooks 1987, Blum 1983, McLeish 2005]; intestine [Wyss 1992]; liver [Wyss 1992]; overview tissue distribution of mitochondrial enzyme [Wyss 1992]; muscle (skeletal) [Wyss 1992, Hossle 1988]; retina [Wyss 1992]; spermatozoon [Wyss 1992]; sarcoma cell [Hoffman 2006]; hair (after beta-actin, cytosolic brain isoform of creatin kinase is the most abundant protein in hair bundle and capable of maintaining high aTP levels despite 1 mM/s ATP consumption by the plasma-membrane Ca2+-ATPase) [Shin 2007]; blood plasma (creatine kinase activity is much greater females than in males. Plasma creatine kinase activity may reflect the protein turnover, which is closely related to muscle growth rate) [Berri 2007]
Variants in Gallus gallus: W264C (absoluteley conserved residue involved in octamer stability in most organisms, mutant forms dimers instead of octamers) [Hoffman 2006]; W264Y (absoluteley conserved residue involved in octamer stability in most organisms, mutant forms dimers instead of octamers) [Hoffman 2006]
Subunits in Gallus gallus: octamer (crystallization data) [Schnyder 1991]; dimer (crystallization data, absence of ATP) [Schnyder 1990]; octamer (crystallization data, presence of ATP) [Schnyder 1990]; dimer (2 * 41500, SDS-PAGE) [Wyss 1990]; dimer (2 * 42000, SDS-PAGE) [Schlegel 1988]; octamer (8 * 42000, SDS-PAGE, octameric structure dissociates during storage at -20°C, pH above 8.5, protein concentration below 0.3 mg/ml to dimeric form) [Schlegel 1988]; dimer (2 * 43000, SDS-PAGE) [Brooks 1987]; dimer [Blum 1983]; dimer (2 * 43195, calculated from sequence of cDNA) [Hossle 1988]; overview on isoforms [Ventura-Clapier 1998]; dimer (2 * 40000-44000, mature cytosolic isozymes) [McLeish 2005]; analysis of the structure of cardiac sarcomeric mitochondrial isozyme, free or bound to MgATP or transition state analogue complex [McLeish 2005]; octamer (8 * 40000-44000, mature mitochondrial isozymes, can dissociate to dimers dependent on conditions) [McLeish 2005]
Molecular weight in Gallus gallus: overview [Wyss 1992]; 41500 Da (2 * 41500, SDS-PAGE) [Wyss 1990]; 85000 Da (isozyme Mia-CK, dimeric form, gel permeation chromatography, analytical ultracentrifugation) [Wyss 1990]; 306000-352000 Da (isozyme Mia-CK, octameric form, gel permeation chromatography, scanning transmission electron microscopy) [Wyss 1990]; 42000 Da (2 * 42000, SDS-PAGE) [Schlegel 1988]; 42000 Da (8 * 42000, SDS-PAGE, octameric structure dissociates during storage at -20°C, pH above 8.5, protein concentration below 0.3 mg/ml to dimeric form) [Schlegel 1988]; 360000 Da (isozyme Mia-CK, octameric form, gel filtration) [Schlegel 1988]; 78000 Da (isozyme Mi-CK, dimeric form, scanning transmission electron microscopy) [Schnyder 1988]; 89000 Da (isozyme Mia-CK, dimeric form, scanning transmission electron microscopy) [Schnyder 1988]; 328000-340000 Da (isoenzyme Mi-CK, octameric form, sedimentation velocity analysis, sedimentation equilibrium centrifugation, scanning transmission electron microscopy) [Schnyder 1988]; 43000 Da (2 * 43000, SDS-PAGE) [Brooks 1987]; 84000 Da (isozyme MiMi-CK, equilibrium centrifugation) [Brooks 1987]; 43195 Da (2 * 43195, calculated from sequence of cDNA) [Hossle 1988]; 78500-85100 Da (cytosolic muscle isozyme) [McLeish 2005]
pH optimum in Gallus gallus: 6-7 (synthesis of ATP) [Wyss 1992]; 7.5-9 (synthesis of phosphocreatine) [Wyss 1992]; 6.3 (synthesis of MgATP2-) [Wyss 1990]; 8-8.3 (synthesis of phosphocreatine) [Wyss 1990]; 8.7 (synthesis of phosphocreatine) [Blum 1983]
Temperature optimum in Gallus gallus: 42-45 °C (synthesis of ATP) [Wyss 1990]; 42 °C (synthesis of phosphocreatine) [Wyss 1990]
pI in Gallus gallus: mitochondrial enzymes, overview [Wyss 1992]; the mitochondrial isozymes, a ubiquitous MiU-CK and a sarcomeric MiS-CK differ in their pI and ar therefore also termed the acidic and basic isozymes [McLeish 2005]
Thermal stability in Gallus gallus: 51 °C (inactivation above) [Wyss 1990]
Stability in Gallus gallus: dimeric enzyme stable to 1-2 M urea [Schnyder 1988]
Storage in Gallus gallus: 4°C, octameric enzyme, protein concentration above 1 mg/ml, 1 mM 2-mercaptoethanol, 0.2 mM EDTA, 0.26 M NaCl, 25 mM sodium phosphate buffer, pH 7.0 [Schlegel 1988]; liquid N2 preserves octameric stucture, dissociation to dimer at higher temperatures [Schlegel 1988]; 4°C, 10 mM MOPS buffer, pH 7.2, 2% v/v glycerol, 25 mM 2-mercaptoethanol, 0.1 mM EDTA, stable for more than 4 months [Brooks 1987]
Crystal structure in Gallus gallus: overview: electron microscopy, X-ray crystallography [Wyss 1992]; a dimeric and a octameric isoform [Schnyder 1990]; brain-type isoform [Eder 1999]; crystal structure analysis of the cytosolic brain isozyme, and of the cardiac sarcomeric mitochondrial crystallized free or bound to MgATP or transition state analogue complex [McLeish 2005]
Purification in Gallus gallus: overview [Wyss 1992]; isozyme Mia-CK [Wyss 1990]
Application in Gallus gallus: medicine (possible roles in pathology) [Wyss 1992]
Names used in Gallus gallus: ATP-creatine transphosphorylase [McLeish 2005]; the enzyme is a member of the phosphagen (guanidino) kinase family [McLeish 2005]

Protein in Danio rerio: studied in [Harder 2001]; recombinant cytoplasmic isoforms M1, M2, and B [Matsushima 2006]; Q90X19 [Gao 2010b]
Natural substrates and products in Danio rerio: ATP + creatine -> ADP + creatine phosphate [Gao 2010b]
Substrates and products in Danio rerio: ATP + creatine -> ADP + phosphocreatine [Matsushima 2006]
KM in Danio rerio: 0.2 mM for ATP (cytoplasmic isoform M1, 25°C) [Matsushima 2006]; 0.8 mM for ATP (cytoplasmic isoform M2, 25°C) [Matsushima 2006]; 1 mM for ATP (cytoplasmic isoform B, 25°C) [Matsushima 2006]; 2.7 mM for Creatine (cytoplasmic isoform B, 25°C) [Matsushima 2006]; 11.2 mM for Creatine (cytoplasmic isoform M2, 25°C) [Matsushima 2006]; 23.5 mM for Creatine (cytoplasmic isoform M1, 25°C) [Matsushima 2006]; 0.36 mM for ATP (25°C, pH not specified in the publication, mutant T304K) [Gao 2010b]; 0.42 mM for ATP (25°C, pH not specified in the publication, mutant S329A) [Gao 2010b]; 0.45 mM for ATP (25°C, pH not specified in the publication, mutant N146C) [Gao 2010b]; 0.49 mM for ATP (25°C, pH not specified in the publication, wild-type) [Gao 2010b]; 0.58 mM for ATP (25°C, pH not specified in the publication, mutant A205S) [Gao 2010b]; 0.58 mM for ATP (25°C, pH not specified in the publication, mutant Q46E) [Gao 2010b]; 0.62 mM for ATP (25°C, pH not specified in the publication, mutant H267A) [Gao 2010b]; 0.82 mM for ATP (25°C, pH not specified in the publication, mutant A189D) [Gao 2010b]; 0.85 mM for ATP (25°C, pH not specified in the publication, mutant K36L) [Gao 2010b]; 0.92 mM for ATP (25°C, pH not specified in the publication, mutant E185Q) [Gao 2010b]; 10.5 mM for Creatine (25°C, pH not specified in the publication, mutant S329A) [Gao 2010b]; 11 mM for Creatine (25°C, pH not specified in the publication, mutant N146C) [Gao 2010b]; 14.2 mM for Creatine (25°C, pH not specified in the publication, wild-type) [Gao 2010b]; 16.7 mM for Creatine (25°C, pH not specified in the publication, mutant H267A) [Gao 2010b]; 17.1 mM for Creatine (25°C, pH not specified in the publication, mutant Q46E) [Gao 2010b]; 17.8 mM for Creatine (25°C, pH not specified in the publication, mutant T304K) [Gao 2010b]; 20.8 mM for Creatine (25°C, pH not specified in the publication, mutant A205S) [Gao 2010b]; 21.6 mM for Creatine (25°C, pH not specified in the publication, mutant K36L) [Gao 2010b]; 28.5 mM for Creatine (25°C, pH not specified in the publication, mutant A189D) [Gao 2010b]; 44.1 mM for Creatine (25°C, pH not specified in the publication, mutant E185Q) [Gao 2010b]
kcat in Danio rerio: comparison of kinetic constants with enzymes from Mus musculus, Lampetra japonica, Neanthes diversicolor, Dendronephthya gigantea [Matsushima 2006]; 14.7 s-1 for Creatine (cytoplasmic isoform M1, 25°C) [Matsushima 2006]; 19.9 s-1 for Creatine (cytoplasmic isoform M2, 25°C) [Matsushima 2006]; 20.3 s-1 for Creatine (cytoplasmic isoform B, 25°C) [Matsushima 2006]; 119 s-1 for Creatine (co-substrate: ATP, 25°C, pH not specified in the publication, mutant E185Q) [Gao 2010b]; 126 s-1 for Creatine (co-substrate: ATP, 25°C, pH not specified in the publication, mutant K36L) [Gao 2010b]; 128 s-1 for Creatine (co-substrate: ATP, 25°C, pH not specified in the publication, mutant T304K) [Gao 2010b]; 132 s-1 for Creatine (co-substrate: ATP, 25°C, pH not specified in the publication, mutant Q46E) [Gao 2010b]; 140 s-1 for Creatine (co-substrate: ATP, 25°C, pH not specified in the publication, mutant N146C) [Gao 2010b]; 142 s-1 for Creatine (co-substrate: ATP, 25°C, pH not specified in the publication, mutant H267A) [Gao 2010b]; 142 s-1 for Creatine (co-substrate: ATP, 25°C, pH not specified in the publication, mutant S329A) [Gao 2010b]; 159 s-1 for Creatine (co-substrate: ATP, 25°C, pH not specified in the publication, wild-type) [Gao 2010b]; 163 s-1 for Creatine (co-substrate: ATP, 25°C, pH not specified in the publication, mutant A189D) [Gao 2010b]; 173 s-1 for Creatine (co-substrate: ATP, 25°C, pH not specified in the publication, mutant A205S) [Gao 2010b]
Localisation in Danio rerio: cytoplasm (isoforms M1, M2, B) [Matsushima 2006]
Variants in Danio rerio: A189D (Km and kcat values similar to wild-type, T0.5 (°C): 46.2 (wild-type: 48.0°C)) [Gao 2010b]; A205S (Km and kcat values similar to wild-type, T0.5 (°C): 46.6 (wild-type: 48.0°C)) [Gao 2010b]; E185Q (Km (ATP) and (creatine) significantly higher compared to wild-type, kcat value 74% of wild-type, T0.5 (°C): 47.4 (wild-type: 48.0°C)) [Gao 2010b]; H267A (Km and kcat values similar to wild-type, T0.5 (°C): 47.6 (wild-type: 48.0°C)) [Gao 2010b]; K36L (Km and kcat values similar to wild-type, T0.5 (°C): 46.7 (wild-type: 48.0°C)) [Gao 2010b]; N146C (Km and kcat values similar to wild-type, T0.5 (°C): 51 (wild-type: 48.0°C)) [Gao 2010b]; Q46E (Km and kcat values similar to wild-type, T0.5 (°C): 50.9 (wild-type: 48.0°C)) [Gao 2010b]; S329A (Km and kcat values similar to wild-type, T0.5 (°C): 48.3 (wild-type: 48.0°C)) [Gao 2010b]; T304K (Km and kcat values similar to wild-type, T0.5 (°C): 47.6 (wild-type: 48.0°C)) [Gao 2010b]
Temperature range in Danio rerio: 20-25 °C (optimal temperature) [Gao 2010b]
Thermal stability in Danio rerio: 48 °C (muscle-type creatine kinase of Danio rerio is less stable compared to human muscle-type creatine kinase, T0.5: 48°C) [Gao 2010b]
Cloning in Danio rerio: expressed in Escherichia coli [Gao 2010b]
Names used in Danio rerio: muscle-type creatine kinase [Gao 2010b]; zMMCK [Gao 2010b]
Organism in Danio rerio: zebrafish [Harder 2001]

Protein in Clupea harengus: herring [Grzyb 2003]; 2 cytosolic and a mitochondrial isozymes [Grzyb 2005]; isoforms CK1, CK2 [Grzyb 2006]; A0A0A1IVI8 (isozyme uMtCK; A0A0A1IVI8: muscle-type CK; isozyme sMtCK, muscle-type CK, gene ckm) [Niedzwiecka 2015]
Natural substrates and products in Clupea harengus: ATP + creatine <=> ADP + phosphocreatine [Grzyb 2005, Niedzwiecka 2015]
Substrates and products in Clupea harengus: ATP + creatine -> ADP + creatine phosphate [Grzyb 2003]; ADP + phosphocreatine -> ATP + creatine [Grzyb 2006]
Cofactors in Clupea harengus: ADP [Grzyb 2005, Niedzwiecka 2015]; ATP [Grzyb 2005, Niedzwiecka 2015]
Metals and ions in Clupea harengus: Mg2+ (required) [Niedzwiecka 2015]
Inhibitors (-) in Clupea harengus: transition state analogue complex substrates inhibit the dimeric but not the octameric enzyme; transition state analogue complex substrates inhibit the dimeric but not the octameric enzyme [Niedzwiecka 2015]
Specific activity in Clupea harengus: 206 µmol/min/mg (purified cytosolic isozyme) [Grzyb 2005]; 240 µmol/min/mg (purified mitochondrial isozyme) [Grzyb 2005]; 345 µmol/min/mg (isoform CK1, pH 6.7) [Grzyb 2006]; 511 µmol/min/mg (isoform CK2, pH 6.7) [Grzyb 2006]; 181 µmol/min/mg (purified native octameric enzyme, pH and temperature not specified in the publication) [Niedzwiecka 2015]
Function in Clupea harengus: evolution (the MtCK gene is likely basal and ancestral and has evolved very early in metazoan evolution) [Niedzwiecka 2015]
Localisation in Clupea harengus: cytosol (muscle-type cytosolic isozyme MM-CK, and brain-type cytosolic isozyme BB-CK) [Grzyb 2005]; mitochondrion (mitochondrial isozyme MtCK) [Grzyb 2005]; mitochondrion (there are two mitochondrial isoforms of CK: s-type (sarcomeric, expressed in skeletal and heart muscles only) and u-type (ubiquitous, expressed in many other tissues), which both exist as octamers in fish as well as in higher vertebrates and invertebrates. The mitochondrial s-type, rather than u-type, is predominantly expressed in herring eye) [Niedzwiecka 2015]
Source tissue in Clupea harengus: spermatozoon [Grzyb 2003]; brain [Grzyb 2005]; skeletal muscle [Grzyb 2005]; sperm (isoforms CK1, CK2 are characteristic for spermatozoa) [Grzyb 2006]; eye (four CK isoforms: one mitochondrial MtCK and three cytosolic isoforms: muscle-type CK (cyt-MM-CK), brain-type CK (cyt-BB-CK) and muscle-brain-type CK (cyt-MB-CK). The mitochondrial s-type, rather than u-type, is predominantly expressed in herring eye) [Niedzwiecka 2015]
Subunits in Clupea harengus: dimer (2 * 41000, muscle cytosolic isozyme, SDS-PAGE) [Grzyb 2005]; octamer (8 * 43000, muscle mitochondrial isozyme, SDS-PAGE) [Grzyb 2005]; dimer (2 * 45000, SDS-PAGE, isoform CK2) [Grzyb 2006]; octamer (8 * 41000, SDS-PAGE, isoform CK1) [Grzyb 2006]; dimer (cytosolic isozyme) [Niedzwiecka 2015]; MtCK generally exists as an octamer, but a dynamic octamer/dimer equilibrium exists in vitro depending on various parameters like MtCK concentration, temperatures and pH. Enzyme activity and temperature stability /sensitivity are higher for the octameric enzyme than for the dimeric enzyme. MtCK dimers are very sensitive and inactivate after exposure to temperatures above 30°C [Niedzwiecka 2015]; octamer (mitochondrial isozyme MtCK) [Niedzwiecka 2015]
Molecular weight in Clupea harengus: 41000 Da (2 * 41000, muscle cytosolic isozyme, SDS-PAGE) [Grzyb 2005]; 43000 Da (8 * 43000, muscle mitochondrial isozyme, SDS-PAGE) [Grzyb 2005]; 86000 Da (cytosolic isozyme, gel filtration) [Grzyb 2005]; 345000 Da (mitochondrial isozyme, gel filtration) [Grzyb 2005]; 41000 Da (8 * 41000, SDS-PAGE, isoform CK1) [Grzyb 2006]; 45000 Da (2 * 45000, SDS-PAGE, isoform CK2) [Grzyb 2006]; 90000 Da (gel filtration, isoform CK2) [Grzyb 2006]; 330000 Da (gel filtration, isoform CK1) [Grzyb 2006]; 82000 Da (dimeric enzyme form, gel filtration) [Niedzwiecka 2015]; 335000 Da (octameric enzyme form of isozyme MtCK, gel filtration) [Niedzwiecka 2015]
Temperature optimum in Clupea harengus: 45-50 °C [Niedzwiecka 2015]
Temperature range in Clupea harengus: 60 °C (activity range, profile overview) [Niedzwiecka 2015]
Thermal stability in Clupea harengus: enzyme activity and temperature stability /sensitivity are higher for the octameric enzyme than for the dimeric enzyme. MtCK dimers are very sensitive and inactivate after exposure to temperatures above 30°C [Niedzwiecka 2015]; 60 °C (the enzyme acctivity is stable from 0°C up to 45°C, inactivation at 65°C) [Niedzwiecka 2015]
Purification in Clupea harengus: cytosolic and mitochondrial isozymes from skeletal muscle by affinity chromatography [Grzyb 2005]; isolation of the octameric enzyme form from eyes by gel filtration, and affinity and anion exchange chromatgraphy [Niedzwiecka 2015]
Application in Clupea harengus: biotechnology (use as biomarker of sperm cell membrane degradation) [Grzyb 2003]
Names used in Clupea harengus: MtCK [Grzyb 2005]; s-type CK [Niedzwiecka 2015]; sarcomeric CK [Niedzwiecka 2015]; sMtCK [Niedzwiecka 2015]; u-type CK [Niedzwiecka 2015]; ubiquitous CK [Niedzwiecka 2015]; uMtCK [Niedzwiecka 2015]

Protein in Sus scrofa: studied in [Wyss 1992, Blum 1983, Takasawa 1983, Takasawa 1981a, Pereira Oliveira 2007, Yu 2008]
Reaction and mechanism in Sus scrofa: ATP + creatine = ADP + phosphocreatine (mitochondrial enzymes, mechanism, overview) [Wyss 1992]
Natural substrates and products in Sus scrofa: ATP + creatine <=> ADP + phosphocreatine (physiological roles: 1. buffering of ADP/ATP ratio, 2. transport of high-energy phosphates from sites of ATP production to sites of ATP consumption) [Wyss 1992]
Substrates and products in Sus scrofa: ATP + creatine <=> ADP + creatine phosphate [Wyss 1992]; ATP + creatine <=> ADP + creatine phosphate (ATP required as MgATP2-) [Blum 1983]; ATP + creatine -> ADP + creatine phosphate [Takasawa 1983, Takasawa 1981a]
Metals and ions in Sus scrofa: Mg2+ (required as MgATP) [Blum 1983]
Inhibitors (-) in Sus scrofa: cystine (cystine inhibited the enzyme activity in a dose- and time-dependent manner and cysteamine prevents and reverses the inhibition caused by cystine, suggesting that cystine inhibits creatine kinase activity by oxidation of the sulfhydryl groups of the enzyme; dose- and time-dependent inhibition, cysteamine prevents and reverses this inhibition) [Pereira Oliveira 2007]
KM in Sus scrofa: overview [Wyss 1992]
Localisation in Sus scrofa: cytoplasm [Wyss 1992, Takasawa 1983, Takasawa 1981a]; mitochondrion (accumulated in contact sites between inner and outer mitochondrial membrane) [Wyss 1992]; soluble [Wyss 1992]; mitochondrion [Blum 1983, Pereira Oliveira 2007]; cytosol [Pereira Oliveira 2007]
Source tissue in Sus scrofa: aorta [Wyss 1992]; brain [Wyss 1992]; heart [Wyss 1992, Blum 1983]; intestine [Wyss 1992]; liver [Wyss 1992]; overview tissue distribution of mitochondrial enzyme [Wyss 1992]; muscle (skeletal) [Wyss 1992, Takasawa 1983, Takasawa 1981a]; placenta [Wyss 1992]; retina [Wyss 1992, Pereira Oliveira 2007]; spermatozoon [Wyss 1992]; myoblast leptin decreases creatibe kinase [Yu 2008]
Subunits in Sus scrofa: dimer [Blum 1983]; dimer (2 * 43000-44000, SDS-PAGE, presence of 2-mercaptoethanol) [Takasawa 1981a]
Molecular weight in Sus scrofa: overview [Wyss 1992]; 82000 Da (sedimentation equilibrium centrifugation) [Takasawa 1981a]
pH optimum in Sus scrofa: 6-7 (synthesis of ATP) [Wyss 1992]; 7.5-9 (synthesis of phosphocreatine) [Wyss 1992]; 8.7 (synthesis of phosphocreatine) [Blum 1983]
pI in Sus scrofa: mitochondrial enzymes, overview [Wyss 1992]
Thermal stability in Sus scrofa: 45 °C (soluble enzyme: half-life 4 min, immobilized enzyme: half-life 35 min) [Takasawa 1983]
Storage in Sus scrofa: -10°C, 5 mM Tris/HCl buffer, pH 8.7, 1 mM 2-mercaptoethanol, saturated ammonium sulfate solution [Takasawa 1981a]
Crystal structure in Sus scrofa: overview: electron microscopy, X-ray crystallography [Wyss 1992]
Purification in Sus scrofa: overview [Wyss 1992]; isozyme MM-CK [Takasawa 1981a]
Renaturation in Sus scrofa: dose- and time-dependent inhibition by cystine, cysteamine prevents and reverses this inhibition [Pereira Oliveira 2007]
Application in Sus scrofa: medicine (possible roles in pathology) [Wyss 1992]

Protein in Strongylocentrotus purpuratus: studied in [Wyss 1992, Tombes 1987]; sea urchin, two isoforms [Tombes 1995]
Reaction and mechanism in Strongylocentrotus purpuratus: ATP + creatine = ADP + phosphocreatine (mitochondrial enzymes, mechanism, overview) [Wyss 1992]
Natural substrates and products in Strongylocentrotus purpuratus: ATP + creatine <=> ADP + phosphocreatine (physiological roles: 1. buffering of ADP/ATP ratio, 2. transport of high-energy phosphates from sites of ATP production to sites of ATP consumption) [Wyss 1992]
Substrates and products in Strongylocentrotus purpuratus: ATP + creatine <=> ADP + creatine phosphate [Wyss 1992]; ATP + creatine -> ADP + creatine phosphate [Tombes 1987]
KM in Strongylocentrotus purpuratus: overview [Wyss 1992]
Specific activity in Strongylocentrotus purpuratus: assay method [Tombes 1995]
Localisation in Strongylocentrotus purpuratus: cytoplasm [Wyss 1992]; mitochondrion (accumulated in contact sites between inner and outer mitochondrial membrane) [Wyss 1992]; soluble [Wyss 1992]; mitochondrion (head isozyme) [Tombes 1987]
Source tissue in Strongylocentrotus purpuratus: aorta [Wyss 1992]; brain [Wyss 1992]; heart [Wyss 1992]; intestine [Wyss 1992]; liver [Wyss 1992]; overview tissue distribution of mitochondrial enzyme [Wyss 1992]; muscle (skeletal) [Wyss 1992]; retina [Wyss 1992]; spermatozoon [Wyss 1992, Tombes 1987, Tombes 1995]; head [Tombes 1987]; sperm flagellum [Tombes 1987, Tombes 1995]
Subunits in Strongylocentrotus purpuratus: monomer (1 * 145000, flagellar isozyme, SDS-PAGE) [Tombes 1987]; polymer (x * 47000, head mitochondrial isozyme, SDS-PAGE) [Tombes 1987]
Molecular weight in Strongylocentrotus purpuratus: overview [Wyss 1992]; 47000 Da (x * 47000, head mitochondrial isozyme, SDS-PAGE) [Tombes 1987]; 126000-145000 Da (flagellar isozyme, sucrose density gradient centrifugation, SDS-PAGE) [Tombes 1987]; 145000 Da (1 * 145000, flagellar isozyme, SDS-PAGE) [Tombes 1987]; 240000 Da (head isozyme, calculation from Stokes radius and partial specific volume) [Tombes 1987]
pH optimum in Strongylocentrotus purpuratus: 6-7 (synthesis of ATP) [Wyss 1992]; 7.5-9 (synthesis of phosphocreatine) [Wyss 1992]
pI in Strongylocentrotus purpuratus: mitochondrial enzymes, overview [Wyss 1992]
Crystal structure in Strongylocentrotus purpuratus: overview: electron microscopy, X-ray crystallography [Wyss 1992]
Purification in Strongylocentrotus purpuratus: overview [Wyss 1992]; 2 isozymes [Tombes 1987]
Application in Strongylocentrotus purpuratus: medicine (possible roles in pathology) [Wyss 1992]

Protein in Columba livia: pigeon [Wyss 1992]; studied in [Ventura-Clapier 1998, Lipskaya 2001]
Reaction and mechanism in Columba livia: ATP + creatine = ADP + phosphocreatine (mitochondrial enzymes, mechanism, overview) [Wyss 1992]
Natural substrates and products in Columba livia: ATP + creatine <=> ADP + phosphocreatine (physiological roles: 1. buffering of ADP/ATP ratio, 2. transport of high-energy phosphates from sites of ATP production to sites of ATP consumption) [Wyss 1992]; ATP + creatine -> ADP + phosphocreatine (overview on physiological roles) [Ventura-Clapier 1998]
Substrates and products in Columba livia: ATP + creatine <=> ADP + creatine phosphate [Wyss 1992]
KM in Columba livia: overview [Wyss 1992]
Localisation in Columba livia: cytoplasm [Wyss 1992]; mitochondrion (accumulated in contact sites between inner and outer mitochondrial membrane) [Wyss 1992]; soluble [Wyss 1992]; overview [Ventura-Clapier 1998]; mitochondrion (overview on intramitochondrial localization) [Lipskaya 2001]
Source tissue in Columba livia: aorta [Wyss 1992]; brain [Wyss 1992]; heart [Wyss 1992, Lipskaya 2001]; intestine [Wyss 1992]; liver [Wyss 1992]; overview tissue distribution of mitochondrial enzyme [Wyss 1992]; muscle (skeletal) [Wyss 1992]; retina [Wyss 1992]; spermatozoon [Wyss 1992]; muscle [Lipskaya 2001]
Subunits in Columba livia: overview on isoforms [Ventura-Clapier 1998]
Molecular weight in Columba livia: overview [Wyss 1992]
pI in Columba livia: mitochondrial enzymes, overview [Wyss 1992]; overview methods, behaviour of oligomeric forms [Lipskaya 2001]
Crystal structure in Columba livia: overview: electron microscopy, X-ray crystallography [Wyss 1992]
Purification in Columba livia: overview [Wyss 1992]
Application in Columba livia: medicine (possible roles in pathology) [Wyss 1992]

References:
[Wyss 1992] Wyss, M.; Smeitink, J.; Wevers, R.A.; Wallimann, T. Mitochondrial creatine kinase: a key enzyme of aerobic energy metabolism (1992), Biochim. Biophys. Acta, 1102, 119-166.
[Schnyder 1991] Schnyder, T.; Winkler, H.; Gross, H.; Eppenberger, H.M.; Wallimann, T. Crystallization of mitochondrial creatine kinase. Growing of large protein crystals and electron microscopic investigation of microcrystals consisting of octamers (1991), J. Biol. Chem., 266, 5318-5322.
[Schnyder 1990] Schnyder, T.; Sargent, D.F.; Richmond, T.J.; Eppenberger, H.M.; Wallimann, T. Crystallization and preliminary X-ray analysis of two different forms of mitochondrial creatine kinase from chicken cardiac muscle (1990), J. Mol. Biol., 216, 809-812.
[Wyss 1990] Wyss, M.; Schlegel, J.; James, P.; Eppenberger, H.M.; Wallimann, T. Mitochondrial creatine kinase from chicken brain. Purification, biophysical characterization, and generation of heterodimeric and heterooctameric molecules with subunits of other creatine kinase isoenzymes (1990), J. Biol. Chem., 265, 15900-15908.
[Schlegel 1988] Schlegel, J.; Zurbriggen, B.; Wegmann, G.; Wyss, M.; Eppenberger, H.M.; Wallimann, T. Native mitochondrial creatine kinase forms octameric structures. I. Isolation of two interconvertible mitochondrial creatine kinase forms, dimeric and octameric mitochondrial creatine kinase: characterization, localization, and structure-function relationships (1988), J. Biol. Chem., 263, 16942-16953.
[Schnyder 1988] Schnyder, T.; Engel, A.; Lustig, A.; Wallimann, T. Native mitochondrial creatine kinase forms octameric structures. II. Characterization of dimers and octamers by ultracentrifugation, direct mass measurements by scanning transmission electron microscopy, and image analysis of single mitochondrial creatine kinase octamers (1988), J. Biol. Chem., 263, 16954-16962.
[Brooks 1987] Brooks, S.P.; Bennett, V.D.; Suelter, C.H. Homogeneous chicken heart mitochondrial creatine kinase purified by dye-ligand and transition-state analog-affinity chromatography (1987), Anal. Biochem., 164, 190-198.
[Blum 1983] Blum, H.E.; Deus, B.; Gerok, W. Mitochondrial creatine kinase from human heart muscle: purification and characterization of the crystallized isoenzyme (1983), J. Biochem., 94, 1247-1257.
[Takasawa 1983] Takasawa, T.; Onodera, M.; Shiokawa, H. Properties of three creatine kinases MM from porcine skeletal muscle (1983), J. Biochem., 93, 389-395.
[Takasawa 1981a] Takasawa, T.; Shiokawa, H. Isolation and properties of creatine kinase from porcine skeletal muscle (1981), J. Biochem., 90, 195-204.
[Hossle 1988] Hossle, J.P.; Schlegel, J.; Wegmann, G.; Wyss, M.; Bohlen, P.; Eppenberger, H.M.; Wallimann, T.;Perriard, J.C. Distinct tissue specific mitochondrial creatine kinases from chicken brain and striated muscle with a conserved CK framework (1988), Biochem. Biophys. Res. Commun., 151, 408-416.
[Tombes 1987] Tombes, R.M.; Shapiro, B.M. Enzyme termini of a phosphocreatine shuttle. Purification and characterization of two creatine kinase isozymes from sea urchin sperm (1987), J. Biol. Chem., 262, 16011-16019.
[Grzyb 2003] Grzyb, K.; Rychlowski, M.; Biegniewska, A.; Skorkowski, E.F. Quantitative determination of creatine kinase release from herring (Clupea harengus) spermatozoa induced by tributyltin (2003), Comp. Biochem. Physiol. C, 134C, 207-213.
[Ventura-Clapier 1998] Ventura-Clapier, R.; Kuznetsov, A.; Veksler, V.; Boehm, E.; Anflous, K. Functional coupling of creatine kinases in muscles: species and tissue specificity (1998), Mol. Cell. Biochem., 184, 231-247.
[Harder 2001] Harder, G.; McGowan, R. Isolation and characterization of the muscle-specific isoform of creatine kinase from the zebrafish, Danio rerio (2001), Biochem. Cell Biol., 79, 779-782.
[Tombes 1995] Tombes, R.M. Isolation and characterization of sea urchin flagellar creatine kinase (1995), Methods Cell Biol., 47, 467-472.
[Lipskaya 2001] Lipskaya, T.Y. Mitochondrial creatine kinase: properties and function (2001), Biochemistry, 66, 1098-1111.
[Eder 1999] Eder, M.; Schlattner, U.; Becker, A.; Wallimann, T.; Kabsch, W.; Fritz-Wolf, K. Crystal structure of brain-type creatine kinase at 1.41 A resolution (1999), Protein Sci., 8, 2258-2269.
[Grzyb 2005] Grzyb, K.; Skorkowski, E.F. Characterization of creatine kinase isoforms in herring (Clupea harengus) skeletal muscle (2005), Comp. Biochem. Physiol. B, 140, 629-634.
[McLeish 2005] McLeish, M.; Kenyon, G. Relating structure to mechanism in creatine kinase (2005), Crit. Rev. Biochem. Mol. Biol., 40, 1-20.
[Pereira Oliveira 2007] Pereira Oliveira, P.R.; Rodrigues-Junior, V.; Rech, V.C.; Duval Wannmacher, C.M. Cystine inhibits creatine kinase activity in pig retina (2007), Arch. Med. Res., 38, 164-169.
[Hoffman 2006] Hoffman, G.G.; Sona, S.; Bertin, M.; Ellington, W.R. The role of an absolutely conserved tryptophan residue in octamer formation and stability in mitochondrial creatine kinases (2006), Biochim. Biophys. Acta, 1764, 1512-1517.
[Grzyb 2006] Grzyb, K.; Skorkowski, E.F. Purification and some properties of two creatine kinase isoforms from herring (Clupea harengus) spermatozoa (2006), Comp. Biochem. Physiol. B, 144B, 152-158.
[Matsushima 2006] Matsushima, K.; Uda, K.; Ishida, K.; Kokufuta, C.; Iwasaki, N.; Suzuki, T. Comparison of kinetic constants of creatine kinase isoforms (2006), Int. J. Biol. Macromol., 38, 83-88.
[Shin 2007] Shin, J.B.; Streijger, F.; Beynon, A.; Peters, T.; Gadzala, L.; McMillen, D.; Bystrom, C.; Van der Zee, C.E.; Wallimann, T.; Gillespie, P.G. Hair bundles are specialized for ATP delivery via creatine kinase (2007), Neuron, 53, 371-386.
[Yu 2008] Yu, T.; Luo, G.; Zhang, L.; Wu, J.; Zhang, H.; Yang, G. Leptin promotes proliferation and inhibits differentiation in porcine skeletal myoblasts (2008), Biosci. Biotechnol. Biochem., 72, 13-21.
[Berri 2007] Berri, C.; Le Bihan-Duval, E.; Debut, M.; Sante-Lhoutellier, V.; Baeza, E.; Gigaud, V.; Jego, Y.; Duclos, M.J. Consequence of muscle hypertrophy on characteristics of Pectoralis major muscle and breast meat quality of broiler chickens (2007), J. Anim. Sci., 85, 2005-2011.
[Gao 2010b] Gao, Y.S.; Wang, Y.; Li, C.; Chen, Z.; Yan, Y.B.; Zhou, H.M. Dissecting the key residues crucial for the species-specific thermostability of muscle-type creatine kinase (2010), Int. J. Biol. Macromol., 47, 366-370.
[Niedzwiecka 2015] Niedzwiecka, N.; Grzyb, K.; Nona-Moldawa, A.; Gronczewska, J.; Skorkowski, E.F. Purification and stability of octameric mitochondrial creatine kinase isoform from herring (Clupea harengus) organ of vision (2015), Comp. Biochem. Physiol. B, 185, 16-23.